Pathway figure: Diagrammatic representation of occurrence of colorectal cancer (a) and various modulatory mechanisms of combinatorial administration of probiotics and celecoxib (b) in CRC with respect to different biomarkers
Paper: Prophylactic intervention of probiotics (L.acidophilus, L.rhamnosus GG) and celecoxib modulate Bax-mediated apoptosis in 1,2-dimethylhydrazine-induced experimental colon carcinogenesis. Leila Kaeid Sharaf, et al. BMC Cancer. 2018;18:1111. PMC6234654, Fig. 9
Automatic matches of the figure's words to Homo sapiens gene names (unchecked): APC, GSK3B, BAX, IL1B

Caption: Diagrammatic representation of occurrence of colorectal cancer (a) and various modulatory mechanisms of combinatorial administration of probiotics and celecoxib (b) in CRC with respect to different biomarkers. (a) DMH-induced DNA methylation activates Wnt pathway which is accelerated by over expression of pro-inflammatory markers. Further, presence of harmful bacteria and production of toxic metabolites along with reduced pro-apoptotic markers leads to carcinogenesis. (b) Administration of probiotics and celecoxib modulate Wnt signaling pathway and ameliorate gut microbiome which could lead to reduced inflammation and enhanced apoptotic markers subsequently preventing carcinogenesis
